# G-protein coupled receptor 2
Organism: Homo sapiens
Source: UniProt family, family

Members (49):
ADCYAP1R1, ADGRA1, ADGRA2, ADGRA3, ADGRB1, ADGRB2, ADGRB3, ADGRD1, ADGRD2, ADGRE1, ADGRE2, ADGRE3, ADGRE4P, ADGRE5, ADGRF1, ADGRF2P, ADGRF3, ADGRF4, ADGRF5, ADGRG1, ADGRG2, ADGRG3, ADGRG4, ADGRG5, ADGRG6, ADGRG7, ADGRL1, ADGRL2, ADGRL3, ADGRL4, ADGRV1, CALCR, CALCRL, CELSR1, CELSR2, CELSR3, CRHR1, CRHR2, GCGR, GHRHR, GIPR, GLP1R, GLP2R, GPR157, PTH1R, PTH2R, SCTR, VIPR1, VIPR2